Ro 31-8220
Homo sapiens, Comparative Toxicogenomics Database, MeSH C064758

Ro 31-8220 results in increased activity of protein:
- CASP3, CASP8 (PMID 18054255)
- NTS (PMID 18313772)

Ro 31-8220 results in decreased expression of mRNA:
- ABCA1 (PMID 15037193)

Ro 31-8220 results in decreased activity of protein:
- GSK3B (PMID 10998351)

Ro 31-8220 results in decreased stability of protein:
- RNF187 (PMID 25851810)

Interactions in context:
- Ro 31-8220 inhibits the reaction [5,6-dichloro-1-beta-D-ribofuranosylbenzimidazole-3',5'-monophosphorothioate results in increased expression of ABCA1 mRNA] (PMID 15037193)
- Ro 31-8220 inhibits the reaction [TGFB1 protein results in increased expression of ACTA2 protein] (PMID 16757516)
- Ro 31-8220 inhibits the reaction [panaxytriol results in increased activity of AKR1C2 protein] (PMID 18826220)
- Ro 31-8220 inhibits the reaction [panaxytriol results in increased activity of AKR1C3 protein] (PMID 18826220)
- Ro 31-8220 inhibits the reaction [Tretinoin results in increased expression of CD38 mRNA] (PMID 21393419)
- Ro 31-8220 inhibits the reaction [Formaldehyde results in increased phosphorylation of CREB1 protein] (PMID 22138297)
- Ro 31-8220 inhibits the reaction [Tretinoin results in increased phosphorylation of CREB1 protein] (PMID 16280361)
- Ro 31-8220 inhibits the reaction [Neurotensin results in increased expression of CXCL8 mRNA] (PMID 17000667)
- Ro 31-8220 inhibits the reaction [DPP3 protein results in increased expression of NQO1 protein] (PMID 17360324)
- Ro 31-8220 inhibits the reaction [gingerol results in increased expression of GDF15 protein] (PMID 18058799)
- Ro 31-8220 promotes the reaction [GRP protein modified form results in increased chemical synthesis of Inositol Phosphates] (PMID 18313772)
- Ro 31-8220 inhibits the reaction [Acrolein results in increased expression of HMOX1 mRNA] (PMID 18048804)
- Ro 31-8220 inhibits the reaction [coniferaldehyde results in increased expression of HMOX1 protein] (PMID 26275128)
- Ro 31-8220 inhibits the reaction [Curcumin results in increased expression of HMOX1 protein] (PMID 18357586)
- Ro 31-8220 inhibits the reaction [Formaldehyde results in increased expression of IL11 mRNA] (PMID 22138297)
- Ro 31-8220 inhibits the reaction [Tetradecanoylphorbol Acetate results in increased expression of IL11 mRNA] (PMID 22138297)
- Ro 31-8220 inhibits the reaction [bufalin results in increased expression of IL1B mRNA] (PMID 10712238)
- Ro 31-8220 inhibits the reaction [IL1B protein results in increased abundance of Dinoprostone] (PMID 18054255)
- Ro 31-8220 inhibits the reaction [IL1B protein results in increased expression of PTGS2 protein] (PMID 11854442)
- Ro 31-8220 inhibits the reaction [bufalin results in increased phosphorylation of MAPK1 protein] (PMID 10712238)
- Ro 31-8220 inhibits the reaction [bufalin results in increased phosphorylation of MAPK3 protein] (PMID 10712238)
- Ro 31-8220 inhibits the reaction [Arachidonic Acid results in increased phosphorylation of MAPT protein] (PMID 12605413)
- Ro 31-8220 inhibits the reaction [SQSTM1 protein results in increased expression of NQO1 protein] (PMID 17360324)
- Ro 31-8220 affects the reaction [NTS protein results in increased chemical synthesis of Inositol Phosphates] (PMID 18313772)
- Tetradecanoylphorbol Acetate inhibits the reaction [Ro 31-8220 results in increased activity of NTS protein] (PMID 18313772)
- Ro 31-8220 inhibits the reaction [NCX 4040 results in increased expression of PTGS2 protein] (PMID 19576865)
- benzyloxycarbonylleucyl-leucyl-leucine aldehyde inhibits the reaction [Ro 31-8220 results in decreased stability of RNF187 protein] (PMID 25851810)
- Ro 31-8220 inhibits the reaction [Niacin results in increased expression of SCARB1 mRNA] (PMID 15037193)
- Ro 31-8220 inhibits the reaction [Decitabine results in increased expression of TNFSF10 protein] (PMID 17283156)

Effects on cell and tissue processes:
- Ro 31-8220 inhibits the reaction [Arsenic Trioxide results in increased apoptotic process], in Neurons, Cell Line, Tumor (PMID 16569477)
- Ro 31-8220 results in increased apoptotic process, in Cartilage, Chondrocytes, Cells, Cultured (PMID 18054255)
- Ro 31-8220 inhibits the reaction [alanyl-tyrosyl-prolyl-glycyl-lysyl-phenylalanine results in increased platelet aggregation], in Blood (PMID 19814731)
- Ro 31-8220 inhibits the reaction [F2 protein results in increased platelet aggregation], in Blood (PMID 19814731)
- Ro 31-8220 inhibits the reaction [TFLLRNPNDK-NH2 results in increased platelet aggregation], in Blood (PMID 19814731)
- Ro 31-8220 inhibits the reaction [Tetradecanoylphorbol Acetate results in increased positive regulation of protein kinase C activity], in Prostate, Cell Line, Tumor (PMID 18313772)
- Ro 31-8220 inhibits the reaction [Tetradecanoylphorbol Acetate results in increased positive regulation of superoxide anion generation], in Neutrophils, Cells, Cultured (PMID 21457779)
- Ro 31-8220 results in decreased protein kinase C signaling, in Prostate, Cell Line, Tumor (PMID 18313772)
